L-threonine degradation V (MetaCyc pathway; reactions matched in BKMS-react)

- threonine synthase (EC 4.2.3.1) [Saccharomyces cerevisiae S288C THR4; Escherichia coli K-12 thrC; Arabidopsis thaliana TS1, TS2; Bacillus subtilis subsp. subtilis str. 168 thrC]; L-serine ammonia-lyase (EC 4.3.1.17) [Homo sapiens SDS, SDSL, SRR; Mus musculus Sds, Sdsl, Srr; Saccharomyces cerevisiae S288C CHA1, SDL1, YIL168W; Escherichia coli K-12 sdaA, sdaB, tdcB, tdcG; Arabidopsis thaliana SR; Bacillus subtilis subsp. subtilis str. 168 sdaAA, sdaAB]; threonine ammonia-lyase (EC 4.3.1.19) [Homo sapiens SDS, SDSL; Mus musculus Sds, Sdsl; Saccharomyces cerevisiae S288C CHA1, ILV1; Escherichia coli K-12 ilvA, tdcB; Arabidopsis thaliana OMR1; Bacillus subtilis subsp. subtilis str. 168 ilvA]; amino-acid racemase (EC 5.1.1.10) [Escherichia coli K-12 ygeA; Bacillus subtilis subsp. subtilis str. 168 racX]: L-threonine = 2-oxobutanoate + NH3
   note: multi-step reaction   possibly intermediate (see [CPD:C17234], R08637); natural substrates, multi-step reaction
   ids: KEGG R00996; MetaCyc THREDEHYD-RXN; SABIO-RK 1290; BRENDA BR22834
- pyruvate dehydrogenase system (EC 1.2.1.104); branched-chain alpha-keto acid dehydrogenase system (EC 1.2.1.25); 3-methyl-2-oxobutanoate dehydrogenase (2-methylpropanoyl-transferring) (EC 1.2.4.4) [Homo sapiens BCKDHA, BCKDHB; Mus musculus Bckdha, Bckdhb; Arabidopsis thaliana At1g21400, At5g09300, BCDH BETA1, DIN4; Bacillus subtilis subsp. subtilis str. 168 bfmBAA, bfmBAB]: 2-oxobutyrate + CoA + NAD+ = propanoyl-CoA + CO2 + NADH + H+
   note: natural substrates
   ids: MetaCyc RXN-7790; SABIO-RK 12886; BRENDA BS451467
Gene names in square brackets are Swiss-Prot proteins with that EC number.